4-aminobutyrate aminotransferase

Organism: Escherichia coli K-12

Reactions catalysed:
γ-Aminobutyric acid + Oxoglutaric acid => Succinic acid semialdehyde + L-Glutamic acid
γ-Aminobutyric acid + Oxoglutaric acid <=> L-Glutamic acid + Succinic acid semialdehyde

Subunits:
4-aminobutyrate aminotransferase_ (puuE, UniProt P50457), EC 2.6.1.19. Involved in 4-aminobutyrate transaminase activity. Involved in the breakdown of putrescine via transamination of gamma-aminobutyrate.
4-aminobutyrate aminotransferase (gabT, UniProt P22256), 2 copies, EC 2.6.1.19; 2.6.1.22. Involved in 4-aminobutyrate transaminase activity. 4-aminobutanoate + 2-oxoglutarate = succinate semialdehyde + L-glutamate.